mephedrone
Rattus norvegicus, Comparative Toxicogenomics Database, MeSH C548233

Mephedrone results in decreased expression of protein:
- Cat, Drd2, Gpx1, Slc6a3, Slc6a4, Th, Tph2 (PMID 25817894)

Mephedrone affects the expression of protein:
- Ccl2, Il1a, Il1b, Il6, Tnf (PMID 34742947)
- Nos1, Sod1 (PMID 25817894)

Effects on cell and tissue processes:
- mephedrone results in increased lipid oxidation, in Frontal Lobe (PMID 25817894)
- [mephedrone results in increased lipid oxidation] which results in increased abundance of Malondialdehyde, in Frontal Lobe (PMID 25817894)
- mephedrone results in decreased positive regulation of multicellular organism growth (PMID 25817894)
- mephedrone results in decreased temperature homeostasis (PMID 25817894)
